Candidate Homo sapiens genes, from OCR of the figure and alias matching: PLK3, MTOR, STAT3, MTA1, ATM
Candidate Mus musculus genes, from OCR of the figure and alias matching: Plk3, Hif1a, Mtor, Stat3, Mta1, Atm

Caption: Regulation of HIF-1α by hydroxylation, phosphorylation and acetylation. Activated regulatory pathways under normoxia: ①②; Activation of the following pathway is less associated with oxygen: ③④⑤⑥;Activated regulatory pathways under hypoxia: ⑦⑧⑨⑩⑪⑫⑬⑭⑮. PHD, prolyl hydroxylase; pVHL, Von Hippel-Lindau protein; ARD1, arrest defective-1; CBP/P300, cAMP response element binding protein (CREB)-binding protein and P300; ODDD, oxygen-dependent degradation domain; AMPK, adenosine 5’-monophosphate (AMP)-activated protein kinase; GSK3, glycogen synthase kinase-3; PLK3, polo-like kinase-3; MTA1, metastasis-associated protein 1; ATM, ataxia and telangiectasia mutated; p42/p44 MAPK, mitogen-activated protein kinase; CDK1, cyclin-dependent kinase-1; mTOR, mammalian target of rapamycin; STAT3, signal transducer and activator of transcription 3.
Paper: Hypoxia-inducible factor 1-alpha is a driving mechanism linking chronic obstructive pulmonary disease to lung cancer. Yuan-rui Xu, et al. Front Oncol. 2022;12:984525. PMC9634253, F2
Pathway figure: Hypoxia-inducible factor 1-alpha is a driving mechanism linking chronic obstructive pulmonary disease to lung cancer
